Benactyzine (INN)
KEGG drug D07498

Properties:
Formula: C20H25NO3
Exact mass: 327.1834
Mol weight: 327.42

Efficacy:
Antianxiety, Bronchodilator

Cross-references:
CAS: 302-40-9
PubChem: 51091823
LigandBox: D07498
NIKKAJI: J5.480A
